Bhlhe40: innate immunity interactions
Curated in InnateDB. Organism: Mus musculus.

Complex of 291 interactors (physical association; G3bp1 rna, Mug1 rna, Sepsecs rna, Kif24 rna, Rtn3 rna, Tmem210 rna, Bpifb5 rna, Bcas1 rna, Mamld1 rna, 4933411K16Rik rna, Mfge8 rna, Tead3 rna, Cope rna, P4htm rna, Dnttip1 rna, Rab11fip2 rna, Dnajc10 rna, Src rna, Fbxo28 rna, Fstl4 rna, Mrpl15 rna, Zc3h10 rna, Mob3b rna, Mt4 rna, Bdkrb1 rna, Hmox1 rna, 6030452D12Rik rna, Ubr3 rna, Ikbke rna, Ctnna1 rna, Dcaf7 rna, Kndc1 rna, Camk1g rna, Dcaf5 rna, Hira rna, Ranbp2 rna, Kpnb1 rna, Mink1 rna, BC025446 rna, 1700019G17Rik rna, Ddx17 rna, Taar9 rna, Pgf rna, Mapk8ip2 rna, Rps2 rna, Slc25a4 rna, Chid1 rna, Slc25a1 rna, Pycrl rna, Tmprss3 rna, Gm6460 rna, Draxin rna, Tnxb rna, Fus rna, Rangap1 rna, Stk17b rna, Gtpbp6 rna, Fgfr4 rna, Miox rna, 2310061C15Rik rna, Tnrc6c rna, Nlrc5 rna, Epn1 rna, Dlst rna, Neu1 rna, Asb13 rna, Rere rna, Luc7l2 rna, Srsf1 rna, Ccnc rna, Ebf4 rna, Chd4 rna, Mknk2 rna, Hadh rna, Scarf2 rna, 2310036O22Rik rna, Acsf2 rna, Cxcr4 rna, Ddi2 rna, Mtch2 rna, Zfp692 rna, Ifngr2 rna, March6 rna, Rundc3a rna, Snhg3 rna, Kpna2 rna, Sox15 rna, BC005537 rna, Hdac10 rna, Pcsk7 rna, Npm3 rna, Pfkl rna, Gabarap rna, Serpina10 rna, Ddx51 rna, Sdk2 rna, Csnk1g2 rna, Pi4ka rna, Rnf115 rna, Sumo3 rna, Gnpat rna, Masp2 rna, Tbrg4 rna, Vamp2 rna, Sdf2l1 rna, Alg9 rna, Cth rna, Parvg rna, Tssk5 rna, Sh3rf1 rna, Zranb2 rna, Sec24c rna, Recql5 rna, Psmd6 rna, Parl rna, Rsl24d1 rna, Rnf5 rna, Mdn1 rna, Rab4b rna, Rexo1 rna, Thumpd3 rna, Atp13a2 rna, Pou2af1 rna, Timm23 rna, Chd3 rna, Tmbim6 rna, Ifrd2 rna, Srsf5 rna, Gnas rna, Smg5 rna, Hnrnpab rna, Mal rna, Pex19 rna, Srpr rna, Rnf4 rna, Olfr1163 rna, Traf2 rna, Bap1 rna, Aspa rna, Shisa5 rna, Acaca rna, Ddx50 rna, Olfr684 rna, Rbx1 rna, Coq6 rna, Dtnb rna, Eif4g1 rna, Morc2a rna, Opn5 rna, Anapc2 rna, Lrrc33 rna, Rabggtb rna, Pdia6 rna, Tcf3 rna, Glt8d1 rna, Wdr61 rna, Inhbb rna, Adnp2 rna, Ilf3 rna, Ubp1 rna, Ranbp3 rna, R3hdm1 rna, Mcm7 rna, Xrn2 rna, Hiat1 rna, Mcm4 rna, Pa2g4 rna, P2rx4 rna, Dand5 rna, Slc29a1 rna, Elovl1 rna, Ccna2 rna, Rbm38 rna, Dtymk rna, Appbp2 rna, ORF61 rna, Mef2d rna, Mkrn1 rna, Tkt rna, Ddx49 rna, Dgkz rna, Amy1 rna, Nat10 rna, Ankzf1 rna, Cabin1 rna, Ptp4a2 rna, Lactb2 rna, Pml rna, Imp3 rna, Polr2d rna, Bst2 rna, Emd rna, 2010204K13Rik rna, D4Wsu53e rna, Lrrc71 rna, Rcl1 rna, Arhgap23 rna, Ahcy rna, Bhlhe40 rna, Cyb5r1 rna, Bag3 rna, Ivns1abp rna, Lphn1 rna, Ak2 rna, Spcs3 rna, Tug1 rna, Nedd8 rna, B4galt1 rna, Pitpnm2 rna, 2410001C21Rik rna, Actc1 rna, Rasal1 rna, Rnf123 rna, TDPOZ1 rna, 1300001I01Rik rna, Xrcc6bp1 rna, Rer1 rna, Cyb5b rna, Pcnp rna, Stmn1 rna, Nup62 rna, Gna11 rna, Ncapd2 rna, Dpp7 rna, Vipas39 rna, Arfgap1 rna, Cd72 rna, Mll2 rna, Klhdc2 rna, Mll3 rna, Rmnd1 rna, 2810008D09Rik rna, Wdr77 rna, Slc35c2 rna, Tlk2 rna, Pdcd6 rna, Irf3 rna, Rgl2 rna, Rrnad1 rna, Clk1 rna, BC005624 rna, Zcchc17 rna, Fermt3 rna, Dync1li1 rna, Ing4 rna, Ace rna, Mettl22 rna, Tef rna, Dnaja3 rna, Pafah1b3 rna, Pdcd11 rna, Atp2a1 rna, Sall1 rna, Ctsa rna, Atg4d rna, Rbm6 rna, Slc25a12 rna, Psmb7 rna, Dctn2 rna, Ino80 rna, Chtop rna, Fbxl3 rna, Bmi1 rna, Csnk1d rna, Arl1 rna, Clcn4-2 rna, Tuba3a rna, Oxct1 rna, Trim25 rna, Tbc1d23 rna, Pnp rna, Mbtd1 rna, Trim11 rna, Akt3 rna, Kif1c rna, Prpsap1 rna, Smap2 rna, Larp1 rna, Olfr456 rna, Supt4h1 rna, Spata2 rna, Uhrf1bp1l rna, Sae1 rna). rna immunoprecipitation, B cell, spleen, PMID 23553835